MNXR183628: beta-glucosidase

Reaction: D-glucose (MNXM1364061) + (2R)-2-hydroxy-2-methylbutanenitrile (MNXM726885) = Lotaustralin (MNXM727347) + H2O (WATER)
Mass and charge balanced.
Compounds:
- D-glucose (MNXM1364061; chebi:4167), C6H12O6, charge 0, SMILES OC[C@H]1OC(O)[C@H](O)[C@@H](O)[C@@H]1O
- (2R)-2-hydroxy-2-methylbutanenitrile (MNXM726885; chebi:60908), C5H9NO, charge 0, SMILES CC[C@@](C)(O)C#N
- Lotaustralin (MNXM727347; chebi:6542), C11H19NO6, charge 0, SMILES CC[C@](C)(C#N)O[C@@H]1O[C@H](CO)[C@@H](O)[C@H](O)[C@H]1O
- H2O (WATER; mnx:WATER), H2O, charge 0, SMILES [H]O[H]
EC numbers: 3.2.1.21 (beta-glucosidase)

The same reaction in each source database:
- ModelSEED rxn40710: H2O + Lotaustralin = D-Glucose + (2R)-2-Hydroxy-2-methylbutanenitrile
